SynGO synapse annotation of P2ry2
Organism: Rattus norvegicus
Type: Gene Ontology causal activity model
Rationale: The paper defines pharmacological finger print to implicate P2Y receptors in modulation of transmitter release. Selected figures independently show subcellular fractionation/western blotting and immunocytochemical staining of isolated synaptosomes. Using commercial antibodies characterized for selective signal upon recombinant expression of cDNA the authors evidence both pre (Figure 5C) and post (6B) synaptic localization.. Experimental description: Materials and methods: Male Wistar (6-8 weeks of age 140-160g; Harlan Iberica, Barcelona, Spain) were used throughout this study.......
Gene products: P2ry2

Annotated activities:
1. activity of P2ry2 [PMID 16000618]
   occurs in: presynaptic active zone membrane (part of hippocampal formation) [PMID 16000618]